EC 1.1.1.149: 20alpha-hydroxysteroid dehydrogenase (BRENDA) (part 2 of 4)
Reaction: 17alpha,20alpha-dihydroxypregn-4-en-3-one + NAD(P)+ = 17alpha-hydroxyprogesterone + NAD(P)H + H+

Hara, A.; Inazu, A.; Deyashiki, Y.; Nozawa, Y. Substrate specificity and kinetic mechanism of Tetrahymena 20alpha-hydroxysteroid dehydrogenase (1995), Adv. Exp. Med. Biol., 372, 249-258.
Organisms: Tetrahymena pyriformis, Tetrahymena thermophila
Reaction and mechanism: 17alpha,20alpha-dihydroxypregn-4-en-3-one + NAD(P)+ = 17alpha-hydroxyprogesterone + NAD(P)H + H+ (aldoketo reductase superfamily) [Tetrahymena pyriformis, Tetrahymena thermophila]; 17alpha,20alpha-dihydroxypregn-4-en-3-one + NAD(P)+ = 17alpha-hydroxyprogesterone + NAD(P)H + H+ (bibi mechanism) [Tetrahymena pyriformis, Tetrahymena thermophila]
Natural substrates and products: role of enzyme suggested to be for detoxication or metabolism of carbonyl compounds because of broad substrate specificity [Tetrahymena pyriformis, Tetrahymena thermophila]
Substrates and products: (S)-methyl 3-hydroxybutyrate + NADP+ <=> methyl acetoacetate + NADPH + H+ [Tetrahymena pyriformis, Tetrahymena thermophila]; 1,2-cyclohexanedione + NADP+ <=> ? (66% activity compared to pyridine 3-aldehyde) [Tetrahymena pyriformis]; 1,2-cyclohexanedione + NADP+ <=> ? (50% activity compared to pyridine 3-aldehyde) [Tetrahymena thermophila]; 1-phenyl-1,2-propanedione + NADPH -> NADP+ + ? [Tetrahymena pyriformis, Tetrahymena thermophila]; 17alpha-hydroxypregnenolone + NADPH -> ? + NADP+ [Tetrahymena pyriformis, Tetrahymena thermophila]; 17alpha-hydroxyprogesterone + NADPH + H+ <=> 17alpha,20alpha-dihydroxy-pregn-4-en-3-one + NADP+ [Tetrahymena pyriformis, Tetrahymena thermophila]; 2,3-butanediol + NADP+ <=> ? [Tetrahymena pyriformis, Tetrahymena thermophila]; 2,3-butanedione + NADPH -> ? + NADP+ [Tetrahymena pyriformis, Tetrahymena thermophila]; 2,3-heptanedione + NADPH -> NADP+ + ? [Tetrahymena pyriformis, Tetrahymena thermophila]; 2,3-hexanedione + NADPH -> NADP+ + ? [Tetrahymena pyriformis, Tetrahymena thermophila]; 2,3-pentanedione + NADPH -> NADP+ + ? [Tetrahymena pyriformis, Tetrahymena thermophila]; 2,4-pentanedione + NADP+ <=> ? [Tetrahymena pyriformis, Tetrahymena thermophila]; 3,4-hexanedione + NADP+ <=> ? [Tetrahymena pyriformis, Tetrahymena thermophila]; 4-nitrobenzaldehyde + NADPH -> 4-nitrobenzyl alcohol + NADP+ [Tetrahymena pyriformis, Tetrahymena thermophila]; 5beta-pregnan-20alpha-ol-3-one + NADP+ <=> ? [Tetrahymena pyriformis]; acetoacetyl-CoA + NADPH -> NADP+ + ? [Tetrahymena pyriformis, Tetrahymena thermophila]; acetoin + NADPH + H+ <=> ? [Tetrahymena pyriformis, Tetrahymena thermophila]; benzyl acetoacetate + NADPH + H+ <=> ? [Tetrahymena pyriformis, Tetrahymena thermophila]; cis-benzene-1,2-dihydrodiol + NADP+ <=> ? [Tetrahymena pyriformis, Tetrahymena thermophila]; D-glyceraldehyde + NADPH + H+ <=> glycerol + NADP+ [Tetrahymena pyriformis, Tetrahymena thermophila]; D-lactaldehyde + NADPH + H+ <=> ? [Tetrahymena pyriformis, Tetrahymena thermophila]; DL-glyceraldehyde 3-phosphate + NADPH + H+ <=> glycerol 3-phosphate + NADP+ [Tetrahymena pyriformis, Tetrahymena thermophila]; ethyl 2-methylacetoacetate + NADPH -> NADP+ + ? [Tetrahymena pyriformis, Tetrahymena thermophila]; ethyl 3-oxovalerate + NADPH + H+ <=> ? [Tetrahymena pyriformis, Tetrahymena thermophila]; ethyl 4-chloroacetoacetate + NADPH -> NADP+ + ? [Tetrahymena pyriformis, Tetrahymena thermophila]; ethyl acetoaetate + NADPH <=> (S)-ethyl 3-hydroxybutyrate + NADP+ [Tetrahymena thermophila]; ethyl benzoylacetate + NADPH + H+ <=> ? [Tetrahymena pyriformis, Tetrahymena thermophila]; ethyl pyruvate + NADPH -> NADP+ + ? [Tetrahymena pyriformis, Tetrahymena thermophila]; isatin + NADPH -> NADP+ + ? [Tetrahymena pyriformis, Tetrahymena thermophila]; methyl acetoacetate + NADPH + H+ <=> ? [Tetrahymena pyriformis, Tetrahymena thermophila]; methylglyoxal + NADPH -> NADP+ + ? [Tetrahymena pyriformis, Tetrahymena thermophila]; other substrates: 2,3-butanedione to 2,3-heptanedione, 1-phenyl-1,2-propanedione, ethyl 2-methylacetoacetate, acetoacetyl-CoA, ethyl pyruvate, ethyl 4-chloroacetoacetate, isatin, pyridine-3-aldehyde , not 20beta-hydroxysteroids, 1,2-cyclohexanedione, methyl acetoacetate, 2,4-pentanedione, acetoin, 4-nitrobenzaldehyde, ethyl 3-oxovalerate, 3,4-hexanedione, D-glyceraldehyde, ethyl benzoylacetate, D-lactaldehyde, DL-glceraldehyde 3-phosphate, pyridine-4-aldehyde, (S)-ethyl-3-hydroxybutyrate, trans-benzene-1S,2S-dihydrodiol, cis-benzene-1,2-dihydrodiol, (S)-methyl 3-hydroxybutyrate [Tetrahymena pyriformis, Tetrahymena thermophila]; n-butyl acetoacetate + NADPH + H+ <=> ? [Tetrahymena pyriformis, Tetrahymena thermophila]; n-hexyl acetoacetate + NADPH + H+ <=> ? [Tetrahymena pyriformis, Tetrahymena thermophila]; n-octyl acetoacetate + NADPH + H+ <=> ? [Tetrahymena pyriformis, Tetrahymena thermophila]; phenylglyoxal + NADP+ <=> ? [Tetrahymena pyriformis, Tetrahymena thermophila]; pyridine-3-aldehyde + NADPH -> NADP+ + ? [Tetrahymena pyriformis, Tetrahymena thermophila]
Substrates and products: pyridine-4-aldehyde + NADP+ <=> ? [Tetrahymena pyriformis, Tetrahymena thermophila]; trans-1S,2S-cyclohexanediol + NADP+ <=> ? [Tetrahymena pyriformis, Tetrahymena thermophila]; trans-benzene-1S,2S-dihydrodiol + NADP+ <=> ? [Tetrahymena pyriformis, Tetrahymena thermophila]
Cofactors: NADP+ [Tetrahymena pyriformis, Tetrahymena thermophila]; NADPH [Tetrahymena pyriformis, Tetrahymena thermophila]
Inhibitors (-): Bile acids (e.g. lithocholic acid, competitive with respect to (S)-ethyl 3-hydroxybutyrate) [Tetrahymena pyriformis, Tetrahymena thermophila]; cibacron (coenzyme analog, competitively with respect to both coenzymes) [Tetrahymena pyriformis, Tetrahymena thermophila]; Dienstrol (competitive with respect to (S)-ethyl 3-hydroxybutyrate) [Tetrahymena pyriformis, Tetrahymena thermophila]; ethyl acetate (noncompetitively with respect to NADP+ and (S)-ethyl 3-hydroxybutyrate at backward reaction) [Tetrahymena pyriformis, Tetrahymena thermophila]; fatty acids (e.g. myristic acid, competitive with respect to (S)-ethyl 3-hydroxybutyrate) [Tetrahymena pyriformis, Tetrahymena thermophila]; NADP+ ((non)competitively with respect to NADPH and ethyl acetoacetate at forward reaction) [Tetrahymena pyriformis, Tetrahymena thermophila]; Phenobarbital (competitive with respect to (S)-ethyl 3-hydroxybutyrate) [Tetrahymena pyriformis, Tetrahymena thermophila]; quercitrin (competitive with respect to (S)-ethyl 3-hydroxybutyrate) [Tetrahymena pyriformis, Tetrahymena thermophila]; sorbinil (competitive with respect to (S)-ethyl 3-hydroxybutyrate) [Tetrahymena pyriformis, Tetrahymena thermophila]; Tolrestat (competitive with respect to (S)-ethyl 3-hydroxybutyrate) [Tetrahymena pyriformis, Tetrahymena thermophila]
KM: 0.0013 mM for n-octyl acetoacetate [Tetrahymena pyriformis]; 0.0015 mM for n-hexyl acetoacetate [Tetrahymena pyriformis]; 0.0016 mM for n-octyl acetoacetate [Tetrahymena thermophila]; 0.002 mM for NADPH (+/-0.0001, ethyl acetoacetate) [Tetrahymena thermophila]; 0.002-0.003 mM for 17alpha-hydroxypregnenolone [Tetrahymena pyriformis, Tetrahymena thermophila]; 0.0024 mM for n-hexyl acetoacetate [Tetrahymena thermophila]; 0.003 mM for 17alpha-hydroxyprogesterone [Tetrahymena pyriformis, Tetrahymena thermophila]; 0.004 mM for n-butyl acetoacetate [Tetrahymena pyriformis, Tetrahymena thermophila]; 0.005-0.008 mM for 2,3-heptanedione [Tetrahymena pyriformis, Tetrahymena thermophila]; 0.006 mM for 1-phenyl-1,2-propanedione [Tetrahymena pyriformis, Tetrahymena thermophila]; 0.008 mM for benzyl acetoacetate [Tetrahymena pyriformis, Tetrahymena thermophila]; 0.01-0.016 mM for 2,3-Hexanedione [Tetrahymena pyriformis, Tetrahymena thermophila]; 0.012 mM for NADP+ (+/-0.001, (S)-ethyl 3-hydroxybutyrate) [Tetrahymena thermophila]; 0.012-0.015 mM for ethyl 2-methylacetoacetate [Tetrahymena pyriformis, Tetrahymena thermophila]; 0.013-0.014 mM for 17alpha,20alpha-dihydroxyprogesterone [Tetrahymena pyriformis, Tetrahymena thermophila]; 0.015-0.018 mM for 2,3-Butanedione [Tetrahymena pyriformis, Tetrahymena thermophila]; 0.018-0.021 mM for 2,3-Pentanedione [Tetrahymena pyriformis, Tetrahymena thermophila]; 0.02-0.032 mM for ethyl acetoacetate [Tetrahymena pyriformis, Tetrahymena thermophila]; 0.02-0.022 mM for acetoacetyl-CoA [Tetrahymena pyriformis, Tetrahymena thermophila]; 0.025 mM for ethyl pyruvate [Tetrahymena pyriformis, Tetrahymena thermophila]; 0.027 mM for ethyl 4-chloroacetoacetate [Tetrahymena pyriformis, Tetrahymena thermophila]; 0.039-0.045 mM for isatin [Tetrahymena pyriformis, Tetrahymena thermophila]; 0.049-0.051 mM for Pyridine-3-aldehyde [Tetrahymena pyriformis, Tetrahymena thermophila]; 0.073 mM for 5beta-pregnan-20alpha-ol-3-one [Tetrahymena pyriformis]; 0.092-0.129 mM for 1,2-Cyclohexanedione [Tetrahymena thermophila]; 0.117-0.123 mM for methyl acetoacetate [Tetrahymena thermophila]; 0.123 mM for methyl acetoacetate [Tetrahymena pyriformis]; 0.129 mM for 1,2-Cyclohexanedione [Tetrahymena pyriformis]; 0.131-0.243 mM for 2,4-Pentanedione [Tetrahymena thermophila]; 0.186-0.272 mM for acetoin [Tetrahymena pyriformis]; 0.221-0.254 mM for 4-nitrobenzaldehyde [Tetrahymena pyriformis, Tetrahymena thermophila]; 0.222-0.447 mM for ethyl 3-oxovalerate [Tetrahymena thermophila]; 0.23-0.57 mM for 3,4-hexanedione [Tetrahymena thermophila]; 0.243 mM for 2,4-Pentanedione [Tetrahymena pyriformis]; 0.272 mM for acetoin [Tetrahymena thermophila]; 0.3-0.464 mM for D-glyceraldehyde [Tetrahymena pyriformis]; 0.303-0.654 mM for ethyl benzoylacetate [Tetrahymena thermophila]; 0.356-0.548 mM for methylglyoxal [Tetrahymena pyriformis, Tetrahymena thermophila]; 0.447 mM for ethyl 3-oxovalerate [Tetrahymena pyriformis]; 0.447-0.591 mM for Phenylglyoxal [Tetrahymena thermophila]; 0.464 mM for D-glyceraldehyde [Tetrahymena thermophila]; 0.534-0.587 mM for D-Lactaldehyde [Tetrahymena thermophila]; 0.57 mM for 3,4-hexanedione [Tetrahymena pyriformis]; 0.587 mM for D-Lactaldehyde [Tetrahymena pyriformis]; 0.591 mM for Phenylglyoxal [Tetrahymena pyriformis]; 0.654 mM for ethyl benzoylacetate [Tetrahymena pyriformis]; 0.852-1.3 mM for DL-glyceraldehyde 3-phosphate [Tetrahymena thermophila]; 0.945-1.06 mM for Pyridine-4-aldehyde [Tetrahymena thermophila]; 1-1.3 mM for (S)-ethyl 3-hydroxybutyrate [Tetrahymena pyriformis, Tetrahymena thermophila]; 1.06 mM for Pyridine-4-aldehyde [Tetrahymena pyriformis]; 1.3 mM for DL-glyceraldehyde 3-phosphate [Tetrahymena pyriformis]; 1.6 mM for trans-benzene-1S,2S-dihydrodiol [Tetrahymena pyriformis, Tetrahymena thermophila]; 2.02-2.9 mM for cis-benzene-1,2-dihydrodiol (racemic) [Tetrahymena pyriformis]; 2.9 mM for cis-benzene-1,2-dihydrodiol (racemic) [Tetrahymena thermophila]; 4.8-5 mM for (S)-methyl 3-hydroxybutyrate [Tetrahymena pyriformis, Tetrahymena thermophila]
KM: 20 mM for ethyl acetoacetate (+/-1) [Tetrahymena thermophila]; 34.8-66.3 mM for 2,3-Butanediol [Tetrahymena pyriformis]; 50.9-79.7 mM for trans-1S,2S-cyclohexanediol [Tetrahymena pyriformis]; 66.3 mM for 2,3-Butanediol [Tetrahymena thermophila]; 79.7 mM for trans-1S,2S-cyclohexanediol [Tetrahymena thermophila]; 1870 mM for (S)-ethyl 3-hydroxybutyrate (+/-60) [Tetrahymena thermophila]
Specific activity: 0.012 µmol/min/mg (+/-0.005) [Tetrahymena pyriformis]; 0.024 µmol/min/mg (+/-0.006) [Tetrahymena thermophila]; 5 µmol/min/mg [Tetrahymena thermophila]
Subunits: dimer (2 * 33000, SDS-PAGE) [Tetrahymena pyriformis, Tetrahymena thermophila]
Molecular weight: 33000 Da (2 * 33000, SDS-PAGE) [Tetrahymena pyriformis, Tetrahymena thermophila]; 68000 Da [Tetrahymena pyriformis, Tetrahymena thermophila]
Purification: co-purification with aldehyde reductase and dihydrodiol dehydrogenase [Tetrahymena pyriformis]; five steps co-purification with aldehyde reductase and dihydrodiol dehydrogenase, ammonium sulfate precipitation, HPLC [Tetrahymena thermophila]

Mao, J.; Duan, R.W.; Zhong, L.; Gibori, G.; Azhar, S. Expression, purification and characterization of the rat luteal 20alpha-hydroxysteroid dehydrogenase (1997), Endocrinology, 138, 182-190.
Organisms: Rattus norvegicus
Natural substrates and products: progesterone + NADPH -> 20alpha-hydroxyprogesterone + NADP+ (central role in luteolysis and parturition)
Substrates and products: 17alpha-hydroxyprogesterone + NADPH + H+ -> 17alpha,20alpha-dihydroxy-pregn-4-en-3-one + NADP+; 4-nitrobenzaldehyde + NADPH -> 4-nitrobenzyl alcohol + NADP+; 9,10-phenanthrenequinone + NADPH -> NADP+ + ?; benzaldehyde + NADPH -> benzyl alcohol + NADP+; D-galactose + NADPH -> NADP+ + ?; D-glucose + NADPH -> NADP+ + ?; DL-glyceraldehyde + NADPH -> glycerol + NADP+; methylglyoxal + NADPH -> NADP+ + ?; benzaldehyde, DL-glyceraldehyde, 4-nitrobenzaldehyde and glucose very efficient substrates, methylglyoxal, 9,10-phenanthrenquinone and D-galactose less active, no activity with corticosterone and 5alpha-dihydrotestosterone; progesterone + NADPH <=> 20alpha-hydroxyprogesterone + NADP+
Cofactors: NADP+; NADPH
KM: 0.0058-0.0059 mM for 20alpha-hydroxyprogesterone (37°C, 10 min); 0.0095-0.0096 mM for NADP+ (37°C, 7.5 min)
Specific activity: 0.2596 µmol/min/mg (insect cells); 0.332 µmol/min/mg (+/-0.047, Escherichia coli)
Source tissue: ovary (corpus luteum)
Post-translational modification: glycoprotein (enzyme expressed by insect cells, not essential for catalytic activity); phosphoprotein (enzyme expressed by insect cells, enzyme expressed by E. coli phosphorylated by various kinases, not essential for catalytic activity)
Subunits: monomer (1 * 37000, SDS-PAGE)
Molecular weight: 37000 Da (SDS-PAGE)
Cloning: expressed in Escherichia coli DH5alpha and baculovirus-insect cell systems Sf9
Purification: affinity binding to glutathione-Sepharose and thrombin digestion of bacterial lysate, ion exchange and affinity chromatography of enzyme produced by insect cells

Ma, H.; Penning, T.M. Characterization of homogeneous recombinant rat ovarian 20alpha-hydroxysteroid dehydrogenase: fluorescent properties and inhibition profile (1999), Biochem. J., 341, 853-859.
Organisms: Rattus norvegicus
Protein: female, Sprague-Dawley, 2 weeks
Reaction and mechanism: 17alpha,20alpha-dihydroxypregn-4-en-3-one + NAD(P)+ = 17alpha-hydroxyprogesterone + NAD(P)H + H+ (bibi mechanism)
Substrates and products: 17alpha-hydroxypregnenolone + NADPH -> ? + NADP+; 17alpha-hydroxyprogesterone + NADPH + H+ -> 17alpha,20alpha-dihydroxy-pregn-4-en-3-one + NADP+; 20alpha-hydroxy-5alpha-pregnan-3-one + NADPH + H+ <=> 5alpha-pregnan-20alpha,3alpha-diol + NADP+; 3alpha-hydroxy-5-alpha-pregnan-20-one + NADPH + H+ <=> 5alpha-pregnan-3alpha,20alpha-diol + NADP+; 3alpha-hydroxy-5alpha-pregnan-20-one + NADPH + H+ <=> 5alpha-pregnan-3alpha,20alpha-diol + NADP+; 4-nitrobenzaldehyde + NADPH -> 4-nitrobenzyl alcohol + NADP+; 9,10-phenanthrenequinone + NADPH -> NADP+ + ?; DL-glyceraldehyde + NADPH -> glycerol + NADP+; high activity for neuroactive steroids, 9,10-phenanthrenequinone and 4-nitrobenzaldehyde, low activity for 17alpha hydroxypregnenolone, D,L-glyceraldehyde and prostaglandin E2, no activity for 20beta-hydroxy-pregn-4-en-3-one, andro-, testosterone, 17alpha-, 17beta-oestradiol, oestrone and 5alpha-dihydrotestosterone, other substrates: DL-glyceraldehyde, prostaglandin E2, D-glucose, prednisolone, D-galactose, prednisone, pregnenolone, 5alpha-pregnane-3,20-dione, 9,10-phenanthrenequinone; progesterone + NADPH <=> 20alpha-hydroxyprogesterone + NADP+; prostaglandin E2 + NADPH -> NADP+ + ? (low activity)
Cofactors: NADP+ (strictly specific); NADPH (strictly specific)
Inhibitors (-): Flufenamic acid (poor inhibition for 20alpha-hydroxyprogesterone oxidation); Meclofenamic acid (20alpha-hydroxyprogesterone oxidation); not inhibited by indomethacin, tolmetin and steroidal anti-inflammatory drugs; synthetic non-steroidal oestrogens (hexoestrol most potent competitive inhibitor)
KM: 0.00195 mM for 9,10-phenanthrenequinone (+/-0.0004); 0.008 mM for NADP+ (+/-0.0011); 0.009 mM for 20alpha-hydroxyprogesterone (+/-0.0001); 0.011 mM for progesterone (+/-0.0017); 0.012 mM for 3alpha-hydroxy-5alpha-pregnan-20-one (+/-0.0035); 0.013 mM for 20alpha-hydroxy-5alpha-pregnan-3-one (+/-0.0035); 0.014 mM for NADPH (+/-0.004); 0.0154 mM for 17alpha-hydroxyprogesterone (+/-0.0029); 0.3811 mM for 4-nitrobenzaldehyde (+/-0.0605); 120 mM for D,L-glyceraldehyde
kcat: 0.178 s-1 for 17alpha-hydroxyprogesterone (+/-0.8); 0.208 s-1 for 3alpha-hydroxy-5-alpha-pregnan-20-one (+/-1.6); 0.215 s-1 for D,L-glyceraldehyde (+/-0.3); 0.785 s-1 for 20alpha-hydroxy-5alpha-pregnan-3-one (+/-4.3); 1.17 s-1 for 20alpha-hydroxyprogesterone (+/-0.2); 1.43 s-1 for NADPH (+/-1.3); 1.52 s-1 for NADP+ (+/-6.1); 1.65 s-1 for progesterone (+/-6.7); 5.91 s-1 for 4-nitrobenzaldehyde (+/-33.4); 7.7 s-1 for 9,10-phenanthrenequinone (+/-26.9)
Specific activity: 0.002 µmol/min/mg (reduction of 0.06 mM prostaglandin E2); 0.007 µmol/min/mg (reduction of 0.03 mM 17alpha-hydroxy-pregnenolone); 0.013 µmol/min/mg (reduction of 100 mM D-glucose); 0.016 µmol/min/mg (reduction of 0.03 mM prednisolone); 0.017 µmol/min/mg (reduction of 100 mM D-galactose); 0.025 µmol/min/mg (reduction of 0.03 mM prednisone); 0.067 µmol/min/mg (reduction of 0.05 mM pregnenolone); 0.9 µmol/min/mg (reduction of 0.06 mM 5alpha-pregnane-3,20-dione); 2.09 µmol/min/mg (20alpha-hydroxyprogesterone); 2.5 µmol/min/mg (oxidation of 0.06 mM 20alpha-hydroxy-5beta-pregnan-3-one)
Source tissue: ovary
Subunits: monomer (1 * 37000, SDS-PAGE)
Molecular weight: 37000 Da (SDS-PAGE)
Storage: -70°C, 2.8 mg/ml protein concentration, 20 mM potassium phosphate buffer, pH 7.0, 1 mM EDTA, 1 mM beta-mercaptoethanol, 30%, v/v, glycerol
Cloning: expressed in Escherichia coli C41 (DE3)
Purification: anion exchange and affinity chromatography

Albarracin, C.T.; Parmer, T.G.; Duan, W.R.; Nelson, S.E.; Gibori, G. Identification of a major prolactin-regulated protein as 20alpha-hydroxysteroid dehydrogenase: coordinate regulation of its activity, protein content, and messenger ribonucleic acid expression (1994), Endocrinology, 134, 2453-2460.
Organisms: Rattus norvegicus
Protein: female, pregnant, Sprague-Dawley
Substrates and products: 20alpha-dihydroprogesterone + NADP+ -> progesterone + NADPH
Cofactors: NADP+; NADPH
Inhibitors (-): no inhibition but increase at preincubation with antiserum; prolactin (down-regulating of gene-expression)
Source tissue: ovary (corpus luteum)
Post-translational modification: phosphoprotein
Subunits: monomer (1 * 37000, SDS-PAGE)
Molecular weight: 37000 Da (SDS-PAGE)
Thermal stability: 95 °C (15 min, almost total loss of activity)
Storage: -80°C, particulate and cytosolic fraction after homogenization
Purification: solubilized, separated by SDS-PAGE, protein extraction from gel, renatured
Renaturation: 6 M guanidine hydrochloride, 20 mM Tris-HCl buffer, pH 7.4, 100 mM KCl, 10% glycerol, 1 mM DTT, 1 h, 25°C

Ma, H.; Penning, T.M. Conversion of mammalian 3alpha-hydroxysteroid dehydrogenase to 20alpha-hydroxysteroid dehydrogenase using loop chimeras: changing specificity from androgens to progestins (1999), Proc. Natl. Acad. Sci. USA, 96, 11161-11166.
Organisms: Rattus norvegicus
Reaction and mechanism: 17alpha,20alpha-dihydroxypregn-4-en-3-one + NAD(P)+ = 17alpha-hydroxyprogesterone + NAD(P)H + H+ (bibi mechanism)
Substrates and products: 20alpha-hydroxyprogesterone + NADP+ -> progesterone + NADPH
Cofactors: NADP+; NADPH
KM: 0.0075 mM for 20alpha-hydroxyprogesterone; 0.12 mM for 20alpha-hydroxyprogesterone (A, B and C loop changed, total converted enzyme); 0.13 mM for 20alpha-hydroxyprogesterone (A and C loop changed, bifunctional enzyme)
kcat: 0.04 s-1 for 20alpha-hydroxyprogesterone (+/-0.4, A, B and C loop changed, totally converted enzyme); 0.055 s-1 for 20alpha-hydroxyprogesterone (+/-0.4, A and C loop changed, bifunctional enzyme); 1.06 s-1 for 20alpha-hydroxyprogesterone (+/-0.3)
Source tissue: liver
Variants: loops of 3alpha-hydroxysteroid dehydrogenase exchanged by PCR generate 20alpha-hydroxysteroid dehydrogenase, loops A, B and C yields total 20alpha-hydroxysteroid dehydrogenase activity, replacement of A and C yields bifunctional enzyme, several point mutations in the pocket of 3alpha-hydroxysteroid dehydrogenase show no 20alpha-hydroxysteroid dehydrogenase activity
Cloning: subcloned, overexpressed in Escherichia coli DH5alpha or C41 (DE3)
Purification: anion exchange and affinity chromatography

Couture, J.F.; Cantin, L.; Legrand, P.; Luu-The, V.; Labrie, F.; Breton, R. Expression, crystallization and preliminary X-ray analysis of human and rabbit 20alpha-hydroxysteroid dehydrogenases in complex with NADP(H) and various steroid substrates (2002), Acta Crystallogr. Sect. D, 58, 135-139.
Organisms: Homo sapiens, Oryctolagus cuniculus
Natural substrates and products: 17alpha-hydroxyprogesterone + NAD(P)H <=> 17alpha,20alpha-dihydroxypregn-4-en-3-one + NAD(P)+ [Homo sapiens, Oryctolagus cuniculus]
Cofactors: NAD(P)+ [Homo sapiens, Oryctolagus cuniculus]; NAD(P)H [Homo sapiens, Oryctolagus cuniculus]
pH optimum: 7.5 (assay at) [Homo sapiens, Oryctolagus cuniculus]
Temperature optimum: 37 °C (assay at) [Homo sapiens, Oryctolagus cuniculus]
Crystal structure: in complex with NADP+ and progesterone [Homo sapiens]; in complex with NADP+ and progesterone, with NADP+ and dihydrotestosterone, with NADP+ and 4-androstenedione [Oryctolagus cuniculus]; purified recombinant enzyme in complex with cofactor and several substrates, hanging drop vapour diffusion method, 4°C, HEPES or sodium acetate buffer, CaCl2, precipitant is PEG 4000, X-ray diffraction structure determination and analysis at 1.7-1.9 A resolution [Oryctolagus cuniculus]; purified recombinant enzyme in complex with cofactor and several substrates, hanging drop vapour diffusion method, 4°C, HEPES or sodium acetate buffer, CaCl2, precipitant is PEG 4000, X-ray diffraction structure determination and analysis at 2.4-2.5 A resolution [Homo sapiens]
Cloning: expression of soluble, active enzyme as GST-fusion enzyme in Escherichia coli [Homo sapiens, Oryctolagus cuniculus]
Purification: recombinant GST-fusion enzyme by glutahione affinity chromatography and cleavage of the GST-tag by Factor Xa, followed by ion exchange chromatography, and gel filtration, to homogeneity [Homo sapiens, Oryctolagus cuniculus]
Names used: 20alpha-HSD [Homo sapiens, Oryctolagus cuniculus]

Wiebe, J.P.; Lewis, M.J. Activity and expression of progesterone metabolizing 5alpha-reductase, 20alpha-hydroxysteroid oxidoreductase and 3alpha(beta)-hydroxysteroid oxidoreductases in tumorigenic (MCF-7, MDA-MB-231, T-47D) and nontumorigenic (MCF-10A) human breast cancer cells (2003), BMC Cancer, 3, 9.
Organisms: Homo sapiens
Specific activity: enzyme activity is 8-14fold higher in nontumorgenic strain MCF-10A than in tumorgenic strains MCF-7, MDA-MB-231, T-47D
Source tissue: carcinoma cell (breast cancer cells: tumorgenic strains MCF-7, MDA-MB-231, T-47D, nontumorgenic strain MCF-10A)
Application: medicine (enzyme activity is 8-14fold higher in nontumorgenic strain MCF-10A than in tumorgenic strains MCF-7, MDA-MB-231, T-47D)

Higaki, Y.; Usami, N.; Shintani, S.; Ishikura, S.; El-Kabbani, O.; Hara, A. Selective and potent inhibitors of human 20alpha-hydroxysteroid dehydrogenase (AKR1C1) that metabolizes neurosteroids derived from progesterone (2003), Chem. Biol. Interact., 143-144, 503-513.
Organisms: Homo sapiens
Substrates and products: 2-amino-8-((2-fluoro-4-methoxybenzyl)thio)-1,9-dihydro-6H-purin-6-one + NADP+ <=> ?; 4-pregnen-20alpha-ol-3-one + NAD(P)+ <=> 4-pregnen-3,20-dione + NAD(P)H + H+; 5alpha-pregnan-20alpha-ol-3-one + NAD(P)+ <=> 5alpha-pregnan-3,20-dione + NAD(P)H; 5alpha-pregnan-20alpha-ol-3-one + NAD(P)+ <=> 5alpha-pregnane-3,20-dione + NAD(P)H; 5alpha-pregnan-3alpha-ol-20-one + NAD(P)H <=> 5alpha-pregnan-3alpha,20alpha-diol + NAD(P)+; 5alpha-pregnan-3alpha-ol-20-one + NAD(P)H + H+ <=> 5alpha-pregnan-3alpha,20alpha-diol + NAD(P)+; 5alpha-pregnane-21-ol-3,20-dione + NAD(P)H <=> 5alpha-pregnane-20alpha,21-diol-3-one + NAD(P)+; 5alpha-pregnane-3,20-dione + NAD(P)H <=> 5alpha-pregnan-20alpha-ol-3-one + NAD(P)+; 5alpha-pregnane-3alpha,20alpha-diol + NAD(P)+ <=> 3alpha-hydroxy-5alpha-pregnan-20-one + NAD(P)H + H+; 5alpha-pregnane-3alpha,21-diol-20-one + NAD(P)H + H+ <=> 5alpha-pregnane-3alpha,20alpha,21-triol + NAD(P)+; 5beta-pregnan-20alpha-ol-3-one + NAD(P)+ <=> 5beta-pregnan-3,20-dione + NAD(P)H; 5beta-pregnan-3alpha-ol-20-one + NAD(P)H <=> 5beta-pregnan-3alpha,20alpha-diol + NAD(P)+; 5beta-pregnan-3alpha-ol-20-one + NAD(P)H <=> 5beta-pregnane-3alpha,20alpha-diol + NAD(P)+; 5beta-pregnane-3,20-dione + NAD(P)H + H+ <=> 5alpha-pregnan-20alpha-ol-3-one + NAD(P)+; 5beta-pregnane-3alpha,20alpha-diol + NAD(P)+ <=> 5beta-pregnan-20alpha-ol-3-one + NAD(P)H + H+; progesterone + NAD(P)H <=> 20alpha-hydroxyprogesterone + NAD(P)+
Cofactors: NADP+; NADPH
Inhibitors (-): 1,10-phenanthroline (50% inhibition at 0.065 mM); 2-acetylbenzofuran (50% inhibition at 0.033 mM); 3',3'',5',5''-tetrabromophenolphthalein (50% inhibition at 33 nM); 3',3'',5',5''-tetrabromophenolphthalein diacetate (50% inhibition at 350 nM); 3',3'',5',5''-tetraiodophenolphthalein (50% inhibition at 120 nM); 3,5-dibromo-4-hydroxybenzoic acid methyl ester (50% inhibition at 0.099 mM); benzbromarone (50% inhibition at 48 nM); benzbromarone acetate (50% inhibition at 430 nM); benzofuran (50% inhibition at 1.45 mM); benzofuran-2-carboxylic acid (50% inhibition at 0.16 mM); Bethamethasone (0.1 mM, 10% inhibition); Bromophenol blue (50% inhibition at 0.011 mM); cloxazolam (0.01 mM, 38% inhibition); diazepam (50% inhibition at 0.0056 mM); dibenzofuran (50% inhibition at 0.895 mM); Flufenamic acid (50% inhibition at 0.0053 mM); glycyrrhetinic acid (50% inhibition at 0.0022 mM); Hexestrol (50% inhibition at 0.0083 mM); indomethacin (50% inhibition at 0.13 mM); lithocholic acid (50% inhibition at 0.022 mM); medazepam (50% inhibition at 0.0047 mM); Medroxyprogesterone acetate (50% inhibition at 700 nM); o-cresolphthalein (50% inhibition at 140 nM); Phenolphthalein (50% inhibition at 340 nM); Ursodeoxycholic acid (50% inhibition at 0.34 mM)
Ki: 0.0000007 mM for 3',3'',5',5''-tetrabromophenolphthalein (binding to NADPH-enzyme complex via ordered bi-bi-mechanism)
KM: 0.0007 mM for 5alpha-pregnan-20alpha-ol-3-one (pH 7.0, 25°C); 0.0009 mM for 5alpha-pregnane-3alpha,20alpha-diol (pH 7.0, 25°C); 0.001 mM for 5beta-pregnan-20alpha-ol-3-one (pH 7.0, 25°C); 0.0011 mM for 5alpha-pregnane-3,20-dione (pH 7.0, 25°C); 0.0012 mM for 5beta-pregnane-3,20-dione (pH 7.0, 25°C); 0.0012 mM for 5alpha-pregnane-21-ol-3,20-dione (pH 7.0, 25°C); 0.0013 mM for progesterone (pH 7.0, 25°C); 0.0013 mM for 5beta-pregnan-20alpha-ol-3-one (pH 7.0, 25°C); 0.0015 mM for 5beta-pregnane-3alpha,20alpha-diol (pH 7.0, 25°C); 0.002 mM for 5alpha-pregnan-3alpha-ol-20-one (pH 7.0, 25°C); 0.0026 mM for 2-amino-8-((2-fluoro-4-methoxybenzyl)thio)-1,9-dihydro-6H-purin-6-one (pH 7.0, 25°C); 0.0027 mM for 5alpha-pregnan-20alpha-ol-3-one (pH 7.0, 25°C); 0.0033 mM for 5beta-Pregnan-3alpha-ol-20-one (pH 7.0, 25°C); 0.0033 mM for 5alpha-pregnan-3alpha-ol-20-one (pH 7.0, 25°C); 0.0045 mM for 5beta-Pregnan-3alpha-ol-20-one (pH 7.0, 25°C); 0.016 mM for 4-pregnen-20alpha-ol-3-one (pH 7.0, 25°C)
Names used: AKR1C1

Couture, J.F.; Legrand, P.; Cantin, L.; Luu-The, V.; Labrie, F.; Breton, R. Human 20alpha-hydroxysteroid dehydrogenase: crystallographic and site-directed mutagenesis studies lead to the identification of an alternative binding site for C21-steroids (2003), J. Mol. Biol., 331, 593-604.
Organisms: Homo sapiens
Substrates and products: 20alpha-hydroxyprogesterone + NADP+ <=> progesterone + NADPH; dihydrotestosterone + NADPH <=> ? + NADP+; progesterone + NADPH <=> 20alpha-hydroxyprogesterone + NADP+
Cofactors: NADP+; NADPH
KM: 0.0002 mM for NADPH (wild type, pH 7.5, 37°C); 0.00117 mM for 20alpha-hydroxyprogesterone (wild type, pH 7.5, 37°C); 0.0021 mM for NADPH (mutant H222S, pH 7.5, 37°C); 0.0041 mM for progesterone (mutant T307V, pH 7.5, 37°C); 0.0042 mM for progesterone (wild type, pH 7.5, 37°C); 0.0046 mM for progesterone (mutant D309L, pH 7.5, 37°C); 0.0056 mM for progesterone (mutant Y305F, pH 7.5, 37°C); 0.0094 mM for progesterone (mutant E127D, pH 7.5, 37°C); 0.019 mM for NADPH (mutant H222S, pH 7.5, 37°C); 0.0256 mM for progesterone (mutant H222S, pH 7.5, 37°C); 0.0286 mM for progesterone (mutant H222I, pH 7.5, 37°C); 0.069 mM for dihydrotestosterone (wild type, pH 7.5, 37°C); 0.098 mM for 20alpha-hydroxyprogesterone (mutant H222I, pH 7.5, 37°C); 0.151 mM for dihydrotestosterone (mutant R304L, pH 7.5, 37°C); 0.1774 mM for 20alpha-hydroxyprogesterone (mutant H222S, pH 7.5, 37°C); 0.2833 mM for progesterone (mutant R304L, pH 7.5, 37°C)
Variants: D309L (similar Km-value as wild-type); E127D (increase in Km-value); H222I (dramatic increase in Km-value); H222S (large increase in Km-value); R304L (dramatic increase in Km-value); T307V (similar Km-value as wild-type); Y305F (similar Km-value as wild-type); Y55F (no enzymic activity)
Crystal structure: ternary complex with NADP+ and 20alpha-hydroxyprogesterone

Hershkovitz, L.; Beuschlein, F.; Klammer, S.; Krup, M.; Weinstein, Y. Adrenal 20alpha-hydroxysteroid dehydrogenase in the mouse catabolizes progesterone and 11-deoxycorticosterone and is restricted to the X-zone (2006), Endocrinology, 148, 976-988.
Organisms: Mus musculus, Mus musculus BALB/c
Protein: Balb/c mice [Mus musculus, Mus musculus BALB/c]
Natural substrates and products: 17alpha-hydroxyprogesterone + NAD(P)H <=> 17alpha,20alpha-dihydroxypregn-4-en-3-one + NAD(P)+ (progesterone catabolism) [Mus musculus, Mus musculus BALB/c]; pregnancy induces X-zone regression and abolishes 20alphaHSD expression, which is partially restored in animals that are kept from nursing their pups, lactation inhibits enzyme expression, X-zone regulation, overview [Mus musculus, Mus musculus BALB/c]
Substrates and products: 11-deoxycorticosterone + NAD(P)H -> 4-pregnen-20alpha,21-diol-3-one + NAD(P)+ [Mus musculus, Mus musculus BALB/c]; 17alpha-hydroxyprogesterone + NAD(P)H <=> 17alpha,20alpha-dihydroxypregn-4-en-3-one + NAD(P)+ [Mus musculus, Mus musculus BALB/c]
Cofactors: NAD(P)+ [Mus musculus]; NAD(P)H [Mus musculus]
Metals and ions: Mg2+ (activates) [Mus musculus]
Inhibitors (-): pregnancy induces X-zone regression and abolishes 20alphaHSD expression, which is partially restored in animals that are kept from nursing their pups [Mus musculus]
KM: kinetics [Mus musculus]; 0.0033 mM for 11-deoxycorticosterone (pH 7.4, 37°C) [Mus musculus]; 0.0058 mM for 17alpha-hydroxyprogesterone (pH 7.4, 37°C) [Mus musculus]
Specific activity: progesterone concentration in blood and tissues, overview [Mus musculus]
Source tissue: adrenal cortex [Mus musculus]; adrenal gland (high expression level, expression is restricted to the X-zone, adrenal 20alpha-HSD activity in male mice peaks at 3 weeks of age and disappears thereafter, whereas 20alpha-HSD enzyme activity is maintained in adrenals from nulliparous female animals) [Mus musculus]; kidney [Mus musculus]; ovary (high expression level) [Mus musculus]
Variants: construction of 20alpha-HSD knockout animals, 20alpha-HSD is not required for the regulation of X-zone growth [Mus musculus]
pH optimum: 7.4 (assay at) [Mus musculus]
Temperature optimum: 37 °C (assay at) [Mus musculus]
Application: analysis (the enzyme is a marker for the murine X-zone) [Mus musculus]
Names used: 20alpha-HSD [Mus musculus]

Blanchette, S.; Blouin, K.; Richard, C.; Dupont, P.; Luu-The, V.; Tchernof, A. Expression and activity of 20alpha-hydroxysteroid dehydrogenase (AKR1C1) in abdominal subcutaneous and omental adipose tissue in women (2005), J. Clin. Endocrinol. Metab., 90, 264-270.
Organisms: Homo sapiens
Protein: women about 47 years old and with body mass index of about 27
Natural substrates and products: 17alpha-hydroxyprogesterone + NAD(P)H <=> 17alpha,20alpha-dihydroxypregn-4-en-3-one + NAD(P)+ (the enzyme activity is highest in women with visceral obesity)
Substrates and products: 17alpha-hydroxyprogesterone + NAD(P)H <=> 17alpha,20alpha-dihydroxypregn-4-en-3-one + NAD(P)+
Cofactors: NAD(P)+; NAD(P)H
Source tissue: adipose tissue (abdominal subcutaneous and omental adipose tissue, the enzyme activity is highest in women with visceral obesity, expression analysis)
pH optimum: 7.4 (assay at)
Temperature optimum: 37 °C (assay at)
Names used: AKR1C1